ASPG (Homo sapiens): relations recorded in Comparative Toxicogenomics Database

ASPG is affected by Aflatoxin B2 alpha [PMID 30157460]; Arsenic [PMID 32525701]; Resveratrol [PMID 23557933]; aflatoxin B1 [PMID 21641981, 30157460, 31555880]; benzo[a]pyrene [PMID 27901495, 31555880]; bisphenol A [PMID 31601247]; methapyrilene [PMID 31555880]; obeticholic acid [PMID 27939613]; paracetamol [PMID 21420995, 33387578]; perfluorooctane-1-sulfonic acid [PMID 27153767]; valproic acid [PMID 29154799].